Endosialin in Cancer: Expression Patterns, Mechanistic Insights, and Therapeutic Approaches
Endosialin in Cancer: Expression Patterns, Mechanistic Insights, and Therapeutic Approaches. Shiqi Lu, et al. Theranostics. 2024;14(1):379-391. PMC10750205, F2

Known mechanisms how endosialin stimulates tumor angiogenesis. Pericyte expressed endosialin and endothelial cell expressed CLEC14A simultaneously bind with MMRN2 at the interface between the endothelium and pericytes to promote tumor angiogenesis. Endosialin could activate ERK1/2/c-Fos pathway to promote pericytes proliferation. Endosialin could activate Wnt/β-catenin signaling and upregulate two angiogenic factors, OPN and SERPINE1, in pericytes to promote tumor angiogenesis.

Possible Homo sapiens genes, matched automatically to the figure's text: CLEC14A, MMRN2, SERPINE1
